Organism: Synechococcus sp. (strain CC9902)

Sub-pathway: protein N(6)-(lipoyl)lysine from octanoyl-[acyl-carrier-protein]
Step 1 of 2: Octanoyltransferase, gene lipB (Syncc9902_0659), UniProt Q3AZ50, EC 2.3.1.181
  octanoyl-[ACP] + L-lysyl-[protein] = N(6)-octanoyl-L-lysyl-[protein] + holo-[ACP] + H(+) [RHEA:17665]
  Location: Cytoplasm
  Evidence for the pathway: by sequence model

Pathway: protein lipoylation via endogenous pathway (protein modification) in Synechococcus sp. (strain CC9902).
